Lysine metabolism in Plasmodium vivax Sal-1
Subsystem of iAM_Pv461, a genome-scale metabolic model of Plasmodium vivax Sal-1. It holds 2 reactions.
The model file names no subsystems; reactions are grouped by the subsystem or pathway that their identifiers have in BiGG, VMH, KEGG or MetaCyc, so a group may be only a fragment of its pathway.

- 6-Amino-2-oxohexanoate -> Delta1-Piperideine-2-carboxylate + H2O in the cytosol. PPD2CSPp spontaneous cyclization reaction, no gene assigned.
- 5-Aminopentanoate + 2-Oxoglutarate <-> L-Glutamate + 5-Oxopentanoate in the cytosol. 5-aminopentanoate:2-oxoglutarate aminotransferase (EC 2.6.1.48), no gene assigned.